A drug

## Properties
- Formula: NO2. Na
- Exact mass: 68.9827
- Mol weight: 69.00

## Efficacy
- Antidote (cyanide poisoning)

This drug is Sodium nitrite (USP).
KEGG drug D05865

## Classification
- Anatomical Therapeutic Chemical (ATC) classification > V VARIOUS > V03 ALL OTHER THERAPEUTIC PRODUCTS > V03A ALL OTHER THERAPEUTIC PRODUCTS > V03AB Antidotes > V03AB08 Sodium nitrite
- Pharmacogenomic biomarkers [br08341.html] > Polymorphisms and mutations affecting drug response

## Comment
- ATC code: V03AB08
- Product: D05865<US>

## Cross-references
- CAS: 7632-00-0
- PubChem: 47207526
- ChEBI: 78870
- LigandBox: D05865
- J-GLOBAL: J44.040J
